Tceal1 (MGI:MGI:2385317)
GO-CAM causal activity model. Organism: Mus musculus.

Annotated activities:
- Tceal1 has protein binding; input Cirsr [PMID 11591653]